asclepin
Homo sapiens, Comparative Toxicogenomics Database, MeSH C020214

Effects on cell and tissue processes:
- [aristolochic acid I affects cellular metabolic process] which results in decreased abundance of asclepin, in Kidney, Cell Line (PMID 33212167)
